EC 1.1.1.103: L-threonine 3-dehydrogenase (BRENDA) (part 2 of 3)
Reaction: L-threonine + NAD+ = L-2-amino-3-oxobutanoate + NADH + H+

Machielsen, R.; van der Oost, J. Production and characterization of a thermostable L-threonine dehydrogenase from the hyperthermophilic archaeon Pyrococcus furiosus (2006), FEBS J., 273, 2722-2729.
Organisms: Pyrococcus furiosus
Protein: gene tdh
Reaction and mechanism: L-threonine + NAD+ = L-2-amino-3-oxobutanoate + NADH + H+ (His94 is an active site residue, substrate binding involved residues Gly66, Gly71, Gly77, and Val80)
Natural substrates and products: L-threonine + NAD+ -> (2S)-2-amino-3-oxobutanoate + NADH + H+
Substrates and products: butane-2,3-diol + NAD+ -> ? + NADH; D-threonine + NAD+ -> D-2-amino-3-oxobutyrate + NADH; L-serine + NAD+ -> ? + NADH; L-threonine + NAD+ -> (2S)-2-amino-3-oxobutanoate + NADH + H+ (substrate binding involved residues G66, G71, G77, and V80, H94 is an active site residue); broad substrate specificity, determinants, overview
Cofactors: NAD+
Metals and ions: Co2+ (activates); Zn2+ (2 Zn2+ per enzyme subunit, binding involves residues G168, G175, G180, and G212, overview)
Inhibitors (-): EDTA (complete inhibition, fully reversible by Zn2+ or Co2+)
KM: 0.055 mM for NAD+ (pH 7.0, 70°C, recombinant enzyme); 1.5 mM for L-threonine (pH 7.0, 70°C, recombinant enzyme)
Subunits: tetramer (4 * 40000, recombinant enzyme, SDS-PAGE, 4 * 37823, sequence calculation)
Molecular weight: 37823 Da (4 * 40000, recombinant enzyme, SDS-PAGE, 4 * 37823, sequence calculation); 40000 Da (4 * 40000, recombinant enzyme, SDS-PAGE, 4 * 37823, sequence calculation); 155000 Da (about, recombinant enzyme, gel filtration)
pH optimum: 7 (assay at)
Temperature optimum: 70 °C (assay at)
Cloning: gene tdh, functional expression in Escherichia coli
Purification: recombinant enzyme 48fold from Escherichia coli to homogeneity by heat treatment and anion exchange chromatography
Names used: L-threonine dehydrogenase; TDH

Higashi, N.; Fukada, H.; Ishikawa, K. Kinetic study of thermostable L-threonine dehydrogenase from an archaeon Pyrococcus horikoshii (2005), J. Biosci. Bioeng., 99, 175-180.
Organisms: Pyrococcus horikoshii
Protein: orf PH0655, gene TDH
Natural substrates and products: L-threonine + NAD+ -> (2S)-2-amino-3-oxobutanoate + NADH + H+
Cofactors: NAD+ (dependent on)
Metals and ions: Ca2+ (0.54 mol Ca2+ per mol of enzyme subunit); Cu2+ (0.29 mol Ca2+ per mol of enzyme subunit); Mg2+ (0.2 mol Ca2+ per mol of enzyme subunit); Zn2+ (required, 1.22 mol Zn2+ per mol of enzyme subunit)
Inhibitors (-): EDTA (complete inhibition at 50 mM)
KM: kinetics; 0.01 mM for NAD+ (pH 7.5, 65°C); 0.013 mM for L-threonine (pH 7.5, 65°C)
kcat: 7.2 s-1 for NAD+ (pH 7.5, 65°C); 7.2 s-1 for L-threonine (pH 7.5, 65°C); 551.7 s-1 for NAD+ (pH 7.5, 65°C); 551.7 s-1 for L-threonine (pH 7.5, 65°C)
Subunits: dimer (2 * 36000-38000, recombinant enzyme, SDS-PAGE, 2 * 37742, sequence calculation)
Molecular weight: 37742 Da (2 * 36000-38000, recombinant enzyme, SDS-PAGE, 2 * 37742, sequence calculation); 76000 Da (recombinant enzyme, gel filtration)
pH optimum: 7.5 (assay at)
Temperature optimum: 65 °C (assay at)
Temperature range: 50-106 °C
Thermal stability: 108 °C (2-step thermal inactivation)
Cloning: orf PH0655, gene TDH, overexpression in Escherichia coli strain BL21(DE3)
Purification: recombinant enzyme from Escherichia coli strain BL21(DE3) by heat treatment at 85°C for 30 min, centrifugation, ion exchange chromatography, and gel filtration
Names used: L-threonine dehydrogenase; TDH

Higashi, N.; Tanimoto, K.; Nishioka, M.; Ishikawa, K.; Taya, M. Investigating a catalytic mechanism of hyperthermophilic L-threonine dehydrogenase from Pyrococcus horikoshii (2008), J. Biochem., 144, 77-85.
Organisms: Pyrococcus horikoshii
Protein: tdh (O58389)
Reaction and mechanism: L-threonine + NAD+ = L-2-amino-3-oxobutanoate + NADH + H+ (catalytic mechanism, the carboxyl group of Glu152 is important for expressing the catalytic activity, the proton relay system works as a catalytic mechanism of TDH)
Natural substrates and products: L-threonine + NAD+ -> (2S)-2-amino-3-oxobutanoate + NADH + H+
Substrates and products: L-threonine + NAD+ -> (2S)-2-amino-3-oxobutanoate + NADH + H+ (active site structure, overview)
Cofactors: NAD+
Metals and ions: Zn2+ (1.22 mol of Zn2+ per mol of enzyme subunit, the catalytic zinc atom at the active center of TDH is coordinated by the highly conserved four residues Cys42, His67, Glu68 and Glu152 with low affinity)
KM: kinetic analysis of Glu152 mutants, overview; 0.0099 mM for NAD+ (pH 7.5, 65°C, recombinant wild-type enzyme); 0.0615 mM for NAD+ (pH 7.5, 65°C, recombinant mutant E152A); 0.152 mM for NAD+ (pH 7.5, 65°C, recombinant mutant E152T); 0.163 mM for NAD+ (pH 7.5, 65°C, recombinant mutant E152C); 0.216 mM for NAD+ (pH 7.5, 65°C, recombinant mutant E152Q); 0.399 mM for NAD+ (pH 7.5, 65°C, recombinant mutant E152D); 0.607 mM for NAD+ (pH 7.5, 65°C, recombinant mutant E152S)
kcat: 0.009 s-1 for NAD+ (pH 7.5, 65°C, recombinant mutant E152A); 0.01 s-1 for NAD+ (pH 7.5, 65°C, recombinant mutant E152Q); 0.08 s-1 for NAD+ (pH 7.5, 65°C, recombinant mutant E152T); 0.085 s-1 for NAD+ (pH 7.5, 65°C, recombinant mutant E152S); 0.24 s-1 for NAD+ (pH 7.5, 65°C, recombinant mutant E152C); 1.11 s-1 for NAD+ (pH 7.5, 65°C, recombinant wild-type enzyme); 3.5 s-1 for NAD+ (pH 7.5, 65°C, recombinant mutant E152D)
Variants: E152A (site-directed mutagenesis, the mutant shows reduced activity compared to the wild-type enzyme); E152C (site-directed mutagenesis, the mutant shows reduced activity compared to the wild-type enzyme); E152D (site-directed mutagenesis, the E152D mutant shows 3-fold higher turnover rate and reduced affinities toward L-threonine and NAD+ compared to wild-type TDH, Glu152 to Asp substitution causes the enhancement of deprotonation of His47 or ionization of zinc-bound water and threonine in the enzyme-NAD+ complex); E152K (site-directed mutagenesis, inactive mutant); E152Q (site-directed mutagenesis, the mutant shows reduced activity compared to the wild-type enzyme); E152S (site-directed mutagenesis, the mutant shows reduced activity compared to the wild-type enzyme); E152T (site-directed mutagenesis, the mutant shows reduced activity compared to the wild-type enzyme)
Subunits: x * 38000, recombinant wild-type and mutant enzymes, SDS-PAGE
Molecular weight: 38000 Da (x * 38000, recombinant wild-type and mutant enzymes, SDS-PAGE)
pH optimum: 7.5 (assay at)
pH range: pH dependencies of wild-type enzyme and E152D mutant, overview
Temperature optimum: 65 °C (assay at)
Cloning: orf PH0655, overexpression of wild-type and mutant enzymes in Escherichia coli strain BL21(DE3)
Purification: recombinant wild-type and mutant enzymes from Escherichia coli strain BL21(DE3) by heat treatment at 85°C for 30 min, anion exchange and hydrophobic interaction chromatography
Names used: L-threonine dehydrogenase; TDH

Ishikawa, K.; Higashi, N.; Nakamura, T.; Matsuura, T.; Nakagawa, A. The first crystal structure of L-threonine dehydrogenase (2007), J. Mol. Biol., 366, 857-867.
Organisms: Pyrococcus horikoshii
Protein: tdh (O58389)
Natural substrates and products: L-threonine + NAD+ <=> (2S)-2-amino-3-oxobutanoate + NADH + H+
Cofactors: NAD+; NADH
Metals and ions: Zn2+ (one molecule of TDH contains one zinc ion playing a structural role, the metal ion is ligated by foru Cys residues, coenzyme-binding domain shows a larger interdomain cleft compared to other ADHs, binding structure, overview)
KM: 0.0099 mM for NAD+ (pH 7.5, 65°C, recombinant wild-type enzyme); 0.0118 mM for L-threonine (pH 7.5, 65°C, recombinant wild-type enzyme); 0.291 mM for NAD+ (pH 7.5, 65°C, recombinant mutant R204A); 0.304 mM for NAD+ (pH 7.5, 65°C, recombinant mutant E199A); 1.51 mM for L-threonine (pH 7.5, 65°C, recombinant mutant E199A); 2.5 mM for L-threonine (pH 7.5, 65°C, recombinant mutant R204A)
kcat: 0.55 s-1 for NAD+ (pH 7.5, 65°C, recombinant mutant E199A); 0.55 s-1 for L-threonine (pH 7.5, 65°C, recombinant mutant E199A); 0.667 s-1 for NAD+ (pH 7.5, 65°C, recombinant mutant R204A); 0.667 s-1 for L-threonine (pH 7.5, 65°C, recombinant mutant R204A); 11 s-1 for NAD+ (pH 7.5, 65°C, recombinant wild-type enzyme); 11 s-1 for L-threonine (pH 7.5, 65°C, recombinant wild-type enzyme)
Variants: E199A (site-directed mutagenesis, the mutant shows altered kinetics compared to the wild-type enzyme); R204A (site-directed mutagenesis, the mutant shows altered kinetics compared to the wild-type enzyme)
Subunits: crystal structure analysis, each subunit is composed of two domains: an NAD(H)-binding domain and a catalytic domain. The NAD(H)-binding domain contains the alpha/beta Rossmann fold motif, characteristic of the NAD(H)-binding protein; tetramer (4 * 35000, recombinant enzyme, SDS-PAGE)
Molecular weight: 35000 Da (4 * 35000, recombinant enzyme, SDS-PAGE)
pH optimum: 7.5 (assay at)
Temperature optimum: 65 °C (assay at)
Crystal structure: selenomethionine-substituted enzyme, 10 mg/ml protein in 50 mM Tris-HCl buffer, pH 7.5, hanging-drop vapor-diffusion method at 4°C, mixing of 0.0015 ml of each, protein and reservoir solution, the latter containing 0.2 M sodium chloride, 0.1 M HEPES buffer, pH 7.5, and 40% v/v PEG 400, five days, X-ray diffraction structure determination and analysis, single wavelength anomalous diffraction method
Cloning: orf PH0655, NA and amino acid sequence determination, analysis, and comparison, expression of selenomethionine-labeled wild-type and mutant enzymes in Escherichia coli strain BL21(DE3)
Names used: L-threonine dehydrogenase; the enzyme belongs to the medium-chain NAD(H)-dependent alcohol dehydrogenases; TDH

Bowyer, A.; Mikolajek, H.; Wright, J.N.; Coker, A.; Erskine, P.T.; Cooper, J.B.; Bashir, Q.; Rashid, N.; Jamil, F.; Akhtar, M. Crystallization and preliminary X-ray diffraction analysis of L-threonine dehydrogenase (TDH) from the hyperthermophilic archaeon Thermococcus kodakaraensis (2008), Acta Crystallogr. Sect. F, 64, 828-830.
Organisms: Thermococcus kodakarensis
Protein: tdh (Q5JI69)
Substrates and products: L-threonine + NAD+ -> (2S)-2-amino-3-oxobutanoate + NADH + H+
Cofactors: NAD+
Subunits: homotetramer (4 * 38016, electrospray mass spectrometry and gel filtration)
Molecular weight: 38016 Da (4 * 38016, electrospray mass spectrometry and gel filtration)
Storage: 50 mM TrisHCl buffer, pH 8.0
Crystal structure: by hanging-drop vapour-diffusion method, to 2.6 A resolution. Crystals grow in the tetragonal space group P43212, with unit-cell parameters a=b=124.5, c=271.1 A. There are four molecules in the asymmetric unit of the crystal
Cloning: ligated into the pTZ57R/T cloning vector. The recombinant pTZ-tdh plasmid digested with NcoI and EcoRI and the TDH gene ligated with pET-8c, giving the recombinant pET-tdh plasmid, used to transform Escherichia coli DH5alpha competent cells. Recombinant and purified pET-tdh plasmid expressed in Escherichia coli BL21 (DE3)
Purification: by sonication, centrifugation, heating of the soluble fraction, anion-exchange and hydrophobic interaction chromatography
Names used: L-threonine dehydrogenase; TDH

Bao, Y.; Xie, H.; Shan, J.; Jiang, R.; Zhang, Y.; Guo, L.; Zhang, R.; Li, Y. Biochemical characteristics and function of a threonine dehydrogenase encoded by ste11 in Ebosin biosynthesis of Streptomyces sp. 139 (2009), J. Appl. Microbiol., 106, 1140-1146.
Organisms: Streptomyces sp. 139
Substrates and products: L-threonine + NAD+ -> (2S)-2-amino-3-oxobutanoate + NADH + H+; ste11 gene encoding a TDH may function as a modifier gene of ebosin during its biosynthesis
Variants: ste11 gene knocked out with a double crossover via homologous recombination. Monosaccharide composition of exopolysaccharide produced by the mutant strain is altered from that of ebosin. Bioactivity of the mutant is lower than ebosin
pH optimum: 7.5
Temperature optimum: 45 °C
pH stability: 5.5-7.5 (activity at pH 5.5 is 50% of that at pH 7.5)
Thermal stability: 25-45 °C (enzyme shows 50% activity at 25°C compared with that at 35°C)
Storage: -20°C
Cloning: into pET-30a digested with KpnIEcoRI to construct pET-ste11 and expressed in Escherichia coli BL21
Purification: by sonication, centrifugation and on a Ni-NTA resin column
Names used: TDH; threonine dehydrogenase

Bashir, Q.; Rashid, N.; Jamil, F.; Imanaka, T.; Akhtar, M. Highly thermostable L-threonine dehydrogenase from the hyperthermophilic archaeon Thermococcus kodakaraensis (2009), J. Biochem., 146, 95-102.
Organisms: Thermococcus kodakarensis KOD1
Substrates and products: L-serine + NAD+ -> L-2-amino-3-oxopropionate + NADH + H+; L-threonine + NAD+ -> (2S)-2-amino-3-oxobutanoate + NADH + H+
Metals and ions: Ca2+ (0.1 mM reactivates EDTA-100% inhibited enzyme by 40%); Co2+ (0.1 mM reactivates EDTA-100% inhibited enzyme by 54%); Cu2+ (0.1 mM reactivates EDTA-100% inhibited enzyme by 63%); Mg2+ (0.1 mM reactivates EDTA-100% inhibited enzyme by 27%); Mn2+ (0.1 mM reactivates EDTA-100% inhibited enzyme by 38%); Ni2+ (0.1 mM reactivates EDTA-100% inhibited enzyme by 30%); Zn2+ (four zinc-binding cysteine residues, 0.1 mM reactivates EDTA-100% inhibited enzyme by 75%, 0.05 mM reactivates by 100%)
Inhibitors (-): EDTA (retains 65% of its original activity after dialysis at 48°C against a buffer containing 1 mM EDTA. Activity is lost when TDH is heated at 60°C for 40 min and in boiling water for 5 min in the presence of 1 mM EDTA)
KM: 0.028 mM for NAD+ (at 50°C); 1.6 mM for L-threonine (at 50°C)
Molecular weight: 38100 Da (sequence analysis); 154000 Da (by gel filtration)
pH optimum: 12
Temperature optimum: 90 °C
Thermal stability: 85 °C (the enzyme shows a half life of 2 h at 85°C and 24 min in boiling water)
Cloning: plasmid pTZ-tdh transformed in Escherichia coli DH5alpha competent cells. NcoI-EcoRI restriction fragment inserted into the pET-8c expression vector at the corresponding sites. The resulting plasmid pET-tdh expressed in Escherichia coli strain BL21(DE3)CodonPlus-RIL
Purification: by heat treatment (about 80% pure recombinant TDH protein) and gel filtration
Names used: L-threonine dehydrogenase; TDH

Bowyer, A.; Mikolajek, H.; Stuart, J.W.; Wood, S.P.; Jamil, F.; Rashid, N.; Akhtar, M.; Cooper, J.B. Structure and function of the l-threonine dehydrogenase (TkTDH) from the hyperthermophilic archaeon Thermococcus kodakaraensis (2009), J. Struct. Biol., 168, 294-304.
Organisms: Thermococcus kodakarensis
Protein: tdh (Q5JI69)
Substrates and products: L-threonine + NAD+ -> (2S)-2-amino-3-oxobutanoate + NADH + H+
Cofactors: NAD+ (binding site of the essential co-factor NAD+ is present in all subunits, it occupies the active site pocket and is bound predominantly by Van der Waal interactions and hydrogen bonds with the surrounding amino acid residues)
Metals and ions: the active site catalytic zinc ion is absent from the TDH structure
Subunits: homotetramer (4 * 38016, electrospray mass spectrometry and gel filtration)
Molecular weight: 38016 Da (4 * 38016, electrospray mass spectrometry and gel filtration)
Crystal structure: at room temperature using hanging-drop vapour diffusion method, at 2.4 A resolution. The enzyme is a homotetramer, each monomer consisting of 350 amino acids that form two domains, a catalytic domain and a NAD+-binding domain, which contains an alpha/beta Rossmann fold motif. An extended twelve-stranded beta-sheet is formed by the association of pairs of monomers in the tetramer
Cloning: recombinant pET-tdh plasmid expressed in Escherichia coli BL21 (DE3)
Purification: by sonication, heating of the cell lysate, anion exchange and hydrophobic interaction chromatography
Names used: L-threonine dehydrogenase; TDH

Lee, J.H.; Sung, B.H.; Kim, M.S.; Blattner, F.R.; Yoon, B.H.; Kim, J.H.; Kim, S.C. Metabolic engineering of a reduced-genome strain of Escherichia coli for L-threonine production (2009), Microb. Cell Fact., 8, 02.
Organisms: Escherichia coli, Escherichia coli MDS42
Protein: lacks 14.3% of its chromosome [Escherichia coli, Escherichia coli MDS42]
Function: physiological function (over-expression of a feedback-resistant threonine operon thrA*BC, with deletion of the genes that encode threonine dehydrogenase tdh and threonine transporters tdcC and sstT, and introduction of a mutant threonine exporter rhtA23 in Escherichia coliMDS42. The resulting strain shows about 83% increase in L-threonine production when cells are grown by flask fermentation, compared to a wild-type Escherichia coli strain MG1655 engineered with the same threonine-specific modifications described above) [Escherichia coli]
Application: synthesis (over-expression of a feedback-resistant threonine operon thrA*BC, with deletion of the genes that encode threonine dehydrogenase tdh and threonine transporters tdcC and sstT, and introduction of a mutant threonine exporter rhtA23 in Escherichia coliMDS42. The resulting strain shows about 83% increase in L-threonine production when cells are grown by flask fermentation, compared to a wild-type Escherichia coli strain MG1655 engineered with the same threonine-specific modifications described above) [Escherichia coli]

Wang, J.; Alexander, P.; Wu, L.; Hammer, R.; Cleaver, O.; McKnight, S.L. Dependence of mouse embryonic stem cells on threonine catabolism (2009), Science, 325, 435-439.
Organisms: Mus musculus
Function: physiological function (embryonic stem cells are critically dependent on the amino acid threonine, and threonine catabolism via the TDH enzyme is important to the growth and metabolic state of mouse embryonic stem cells)
Source tissue: embryonic stem cell (embryonic stem cells are critically dependent on the amino acid threonine, and threonine catabolism via the TDH enzyme is important to the growth and metabolic state of mouse embryonic stem cells)

Ueatrongchit, T.; Asano, Y. Highly selective L-threonine 3-dehydrogenase from Cupriavidus necator and its use in determination of L-threonine (2011), Anal. Biochem., 410, 44-56.
Organisms: Cupriavidus necator, Cupriavidus necator NBRC 102504
Protein: tdh (E5RQ20) [Cupriavidus necator, Cupriavidus necator NBRC 102504]
Natural substrates and products: L-threonine + NAD+ -> (2S)-2-amino-3-oxobutanoate + NADH + H+ [Cupriavidus necator, Cupriavidus necator NBRC 102504]
Substrates and products: DL-2-amino-3-hydroxyvalerate + NAD+ -> DL-2-amino-3-oxopentanoate + NADH + H+ [Cupriavidus necator, Cupriavidus necator NBRC 102504]; L-threonine and DL-2-amino-3-hydroxyvalerate are the only substrates for ThrDH among other L-amino acids, alcohols, and amino alcohols, substrate specificity, overview [Cupriavidus necator, Cupriavidus necator NBRC 102504]
Cofactors: NAD+ (dependent on) [Cupriavidus necator]
Metals and ions: AlCl3 (18% activation at 1 mM) [Cupriavidus necator]; BaCl2 (13% activation at 1 mM) [Cupriavidus necator]; CoCl2 (15% activation at 1 mM) [Cupriavidus necator]; CrCl3 (10% activation at 1 mM) [Cupriavidus necator]; CsCl (17% activation at 1 mM) [Cupriavidus necator]; CuSO4 (15% activation at 1 mM) [Cupriavidus necator]; MgSO4 (12% activation at 1 mM) [Cupriavidus necator]; MnSO4 (12% activation at 1 mM) [Cupriavidus necator]; no effect at 1 mM by AgNO3, MgCl2, and 10 mM EDTA and ethylene glycol tetraacetic acid [Cupriavidus necator]; Na2MoO4 (13% activation at 1 mM) [Cupriavidus necator]; NiCl2 (19% activation at 1 mM) [Cupriavidus necator]; PbCl2 (18% activation at 1 mM) [Cupriavidus necator]; ZnSO4 (9% activation at 1 mM) [Cupriavidus necator]
Activators (+): 2-mercaptoethanol (14% activation at 10 mM) [Cupriavidus necator]; DTT (25% activation at 10 mM) [Cupriavidus necator]
Inhibitors (-): 4-chloromercuribenzonic acid (94% inhibition at 10 mM) [Cupriavidus necator]; calcium pantothenate (slight inhibition) [Cupriavidus necator]; FeCl2 (32% inhibition at 1 mM after 60 min) [Cupriavidus necator]; FeCl3 (73% inhibition at 1 mM after 60 min) [Cupriavidus necator]; HgCl2 (77% inhibition at 1 mM after 60 min) [Cupriavidus necator]; iodoacetamide (99% inhibition at 10 mM) [Cupriavidus necator]; iodoacetic acid (52% inhibition at 10 mM) [Cupriavidus necator]; K3[Fe(CN)6] (25% inhibition at 10 mM) [Cupriavidus necator]; poor inhibition by K[Fe(CN)6], no inhibition by ethylene diamine tetraacetic acid and ethylene glycol tetraacetic acid, and by trypsin inhibitor T-9378 [Cupriavidus necator]; N-ethylmaleimide (complete inhibition) [Cupriavidus necator]; NaN3 (88% inhibition at 10 mM) [Cupriavidus necator]; phenazinemethosulfate (complete inhibition) [Cupriavidus necator]; phenylmethanesulfonyl fluoride (63% inhibition at 10 mM) [Cupriavidus necator]; SnCl2 (16% inhibition at 1 mM after 60 min) [Cupriavidus necator]
KM: 0.1 mM for NAD+ (pH 10.0, 30°C, native enzyme) [Cupriavidus necator]; 11.6 mM for L-threonine (pH 10.0, 30°C, native enzyme) [Cupriavidus necator]
kcat: 38 s-1 for NAD+ (pH 10.0, 30°C, native enzyme) [Cupriavidus necator]; 43.8 s-1 for L-threonine (pH 10.0, 30°C, native enzyme) [Cupriavidus necator]
Specific activity: 42.2 µmol/min/mg (purified native enzyme, pH 10.0, 30°C) [Cupriavidus necator]; 65 µmol/min/mg (purified recombinant enzyme, pH 10.0, 30°C) [Cupriavidus necator]
Function: evolution (the enzyme belongs to the extended short-chain alcohol dehydrogenase superfamily) [Cupriavidus necator]; the enzyme possesses a glycine-rich NAD+-binding domain at the N terminus and conserved catalytic triad of YxxxK residues [Cupriavidus necator]
Subunits: dimer (2 x 37200, native enzyme, SDS-PAGE, x * 34628, sequence calculation) [Cupriavidus necator]
Molecular weight: 34628 Da (2 x 37200, native enzyme, SDS-PAGE, x * 34628, sequence calculation) [Cupriavidus necator]; 79400 Da (native enzyme, gel filtration) [Cupriavidus necator]
pH optimum: 10 (glycine-KOH buffer) [Cupriavidus necator]
pH range: 6-12 (activity range, pH-dependent activity varies in different buffer systems, profile overview) [Cupriavidus necator]
Temperature optimum: 75 °C [Cupriavidus necator]
Temperature range: 25-80 °C (activity range, profile overview) [Cupriavidus necator]
pH stability: 4-11 (the purified enzyme is very stable from pH 6.0 to pH 11.0 in the glycine-KOH system, the enzyme is unstable in sodium acetate buffer, pH 4.0-5.0, and Na2CO3-NaHCO3 buffer, pH 10.0-11.0) [Cupriavidus necator]
Thermal stability: 25-75 °C (quite stable at, rapid loss of activity above 80°C) [Cupriavidus necator]
Cloning: DNA and amino acid seuence determination and analysis, sequence comparisons, phylogenetic tree, expression of His-tagged enzyme in Escherichia coli strains JM109 and BL21(DE3) [Cupriavidus necator]
Purification: recombinant His-tagged enzyme 4.2fold from Escherichia coli strain BL21(DE3) by nickel affinity chromatography, native enzyme 75.4fold by anion exchange and hydrophobic interaction chromatography, dialysis, hydroxyapatite chromatography, followed by gel filtration [Cupriavidus necator]
Names used: ThrDH [Cupriavidus necator]

Yoneda, K.; Sakuraba, H.; Araki, T.; Ohshima, T. Crystal structure of binary and ternary complexes of archaeal UDP-galactose 4-epimerase-like L-threonine dehydrogenase from Thermoplasma volcanium (2012), J. Biol. Chem., 287, 12966-12974.
Organisms: Thermoplasma volcanium
Reaction and mechanism: L-threonine + NAD+ = L-2-amino-3-oxobutanoate + NADH + H+ (reaction mechanism involving catalytic residues T112, Y137, and K141, overview)
Natural substrates and products: L-threonine + NAD+ -> (2S)-2-amino-3-oxobutanoate + NADH + H+
Cofactors: NAD+
Activators (+): L-ThrDH is unaffected by EDTA, Li2SO4, MgCl2, MnCl2, CaCl2, NiCl2, CoCl2, BaCl2, HgCl2, CdSO4, CuSO4, ZnCl2, or iodoacetic acid, each at 1 mM
Inhibitors (-): L-ThrDH is unaffected by EDTA, Li2SO4, MgCl2, MnCl2, CaCl2, NiCl2, CoCl2, BaCl2, HgCl2, CdSO4, CuSO4, ZnCl2, or iodoacetic acid, each at 1 mM; pyruvate (20% inhibition at 10 mM)
KM: 0.185 mM for NAD+ (pH 10.0, 70°C); 17.5 mM for L-threonine (pH 10.0, 70°C)
Function: active site structure and subunit interaction, overview
Subunits: dimer (2 * 35000, SDS-PAGE, 2 * 35843, sequence calculation)
Molecular weight: 35000 Da (2 * 35000, SDS-PAGE, 2 * 35843, sequence calculation); 35843 Da (2 * 35000, SDS-PAGE, 2 * 35843, sequence calculation); 77000 Da (gel filtration)
pH optimum: 10
Temperature optimum: 70 °C
pH stability: 4.5-9.5 (purified recombinant enzyme, 20 min, 50°C, no loss in activity)
Thermal stability: 70 °C (purified recombinant enzyme, 10 min, 90% activity remaining)
Crystal structure: purified wild-type enzyme or enzyme mutant Y137F in complex with NAD+ and L-3-hydroxynorvaline or pyruvate or L-threonine, sitting drop vapor diffusion method, mixing of 0.001 ml of 40 mg/ml wild-type or 25 mg/ml mutant enzyme, and 1 mM NAD+ mixed with 0.001 ml of 100 mM cacodylate buffer, pH 6.4, 50% v/v 2-methyl-2,4-pentandiol, and 5% w/v PEG 8000, 20°C, crystals of ligand-bound wild-type or mutant enzymes by soaking the crystals in reservoir solution containing 0.3 M pyruvate for 2 h, or 0.1ML-threonine for 8 h or 0.1MDL-3-hydroxynorvaline for 7 h, respectively, X-ray diffraction structure determination and analysis at 1.77-2.07 A resolution, molecular replacement
Cloning: overexpression in Escherichia coli
Names used: L-ThrDH; L-threonine dehydrogenase

Han, C.; Gu, H.; Wang, J.; Lu, W.; Mei, Y.; Wu, M. Regulation of L-threonine dehydrogenase in somatic cell reprogramming (2013), Stem Cells, 31, 953-965.
Organisms: Mus musculus
Function: malfunction (knockdown of the enzyme and posttranslational downregulation by microRNA-9 inhibits reprogramming efficiency); physiological function (the enzyme plays an important role in the regulation of somatic cell reprogramming)
Source tissue: embryonic stem cell
Names used: L-threonine dehydrogenase; TDH

Wagner, M.; Andreesen, J.R. Purification and characterization of threonine dehydrogenase from Clostridium sticklandi (1995), Arch. Microbiol., 163, 286-290.
Organisms: Acetoanaerobium sticklandii, Acetoanaerobium sticklandii DSM 519
Protein: CLOST_1621 (E3PS87) [Acetoanaerobium sticklandii, Acetoanaerobium sticklandii DSM 519]
Natural substrates and products: L-threonine + NAD+ -> (2S)-2-amino-3-oxobutanoate + NADH + H+ [Acetoanaerobium sticklandii, Acetoanaerobium sticklandii DSM 519]
Substrates and products: acetoin + NAD+ -> butan-2,3-dione + NADH + H+ (1% of the activity compared to L-threonine) [Acetoanaerobium sticklandii, Acetoanaerobium sticklandii DSM 519]; DL-3-hydroxynorvaline + NAD+ -> 3-oxonorvaline + NADH + H+ (20% of the activity compared to L-threonine) [Acetoanaerobium sticklandii, Acetoanaerobium sticklandii DSM 519]; no activity with L-theronine methyl ester, L-threonine amide, DL-threonine hydroxamate, L-homoserine, (R)-1-amino-2-propanol, L-malate, (R)-3-hydroxybutyrate, DL-threo-phenylserine, L-serine [Acetoanaerobium sticklandii, Acetoanaerobium sticklandii DSM 519]
Cofactors: NAD+ (NADP+, thio-NAD+, or 3-acetylpyridine adenine dinucleotide cannot substitute for NAD+) [Acetoanaerobium sticklandii]
Inhibitors (-): Co2+ (0.9 mM, 61% inhibiton) [Acetoanaerobium sticklandii]; Cu2+ (0.9 mM, 54% inhibiton) [Acetoanaerobium sticklandii]; no inhibition by Ni2+, Ca2+, Mg2+, Mn2+ [Acetoanaerobium sticklandii]; Zn2+ (0.9 mM, 23% inhibiton) [Acetoanaerobium sticklandii]
KM: 0.1 mM for NAD+ (pH 9.0, 37°C) [Acetoanaerobium sticklandii]; 18 mM for L-threonine (pH 9.0, 37°C) [Acetoanaerobium sticklandii]
Specific activity: 234 µmol/min/mg (L-threonine, pH 9.0, 37°C) [Acetoanaerobium sticklandii]
Subunits: homodimer (2 * 35000, SDS-PAGE, acitve in monomeric and in dimeric enzyme form) [Acetoanaerobium sticklandii]
Molecular weight: 35000 Da (gel filtration, monomeric enzyme) [Acetoanaerobium sticklandii]; 80000 Da (gel filtration, dimeric enzyme) [Acetoanaerobium sticklandii]
pH stability: 5-8 [Acetoanaerobium sticklandii]
Purification: chromatography on Q-Sepharose and Reactive Green 19-agarose [Acetoanaerobium sticklandii]
Names used: CLOST_1621 (locus name) [Acetoanaerobium sticklandii]; threonine dehydrogenase [Acetoanaerobium sticklandii]

Lee, C.; Cho, I.; Lee, Y.; Son, Y.; Kwak, I.; Ahn, Y.; Kim, S.; An, W. Effects of dietary levels of glycine, threonine and protein on threonine efficiency and threonine dehydrogenase activity in hepatic mitochondria of chicks (2014), Asian-australas. J. Anim. Sci., 27, 69-76.
Organisms: Gallus gallus
Natural substrates and products: L-threonine + NAD+ -> (2S)-2-amino-3-oxobutanoate + NADH + H+
Cofactors: NAD+
Expression: up-regulated (the enzyme activity is significantly increased with a diet containing soybean meal)
Localisation: mitochondrion
Source tissue: liver
Names used: TDG; Thr dehydrogenase

Nakano, S.; Okazaki, S.; Tokiwa, H.; Asano, Y. Binding of NAD+ and L-threonine induces stepwise structural and flexibility changes in Cupriavidus necator L-threonine dehydrogenase (2014), J. Biol. Chem., 289, 10445-10454.
Organisms: Cupriavidus necator
Natural substrates and products: L-threonine + NAD+ -> (2S)-2-amino-3-oxobutanoate + NADH + H+
Cofactors: NAD+
KM: 0.097 mM for NAD+ (mutant enzyme T186N, at pH 10.0 and 30°C); 0.115 mM for NAD+ (mutant enzyme L80G, at pH 10.0 and 30°C); 0.12 mM for NAD+ (wild type enzyme, at pH 10.0 and 30°C); 0.156 mM for NAD+ (mutant enzyme G184A, at pH 10.0 and 30°C); 15.2 mM for L-threonine (wild type enzyme, at pH 10.0 and 30°C)
kcat: 50 s-1 for L-threonine (wild type enzyme, at pH 10.0 and 30°C)
kcat/KM: 0.001 mM-1 s-1 for NAD+ (mutant enzyme L80G, at pH 10.0 and 30°C); 0.01 mM-1 s-1 for NAD+ (mutant enzyme G184A, at pH 10.0 and 30°C); 0.01 mM-1 s-1 for NAD+ (mutant enzyme T186N, at pH 10.0 and 30°C); 3.3 mM-1 s-1 for L-threonine (wild type enzyme, at pH 10.0 and 30°C)
Variants: G184A (the catalytic efficiency of the mutant is 330fold lower than that of the wild type enzyme); L80G (the catalytic efficiency of the mutant is 3300fold lower than that of the wild type enzyme); T186N (the catalytic efficiency of the mutant is 330fold lower than that of the wild type enzyme)
Crystal structure: hanging drop vapor diffusion method, using 20% (w/v) PEG 3350 and 0.2 M CaCl2
Cloning: expressed in Escherichia coli BL21(DE3) cells
Purification: Ni2+-Sepharose column chromatography and Superdex 75 gel filtration
Names used: L-ThrDH; L-threonine dehydrogenase; ThrDH

Ma, F.; Wang, T.; Ma, X.; Wang, P. Identification and characterization of protein encoded by orf382 as L-threonine dehydrogenase (2014), J. Microbiol. Biotechnol., 24, 748-755.
Organisms: Escherichia coli
Protein: tdh (P07913)
Substrates and products: citric acid + NAD+ -> ? (low activity); D-glucose + NAD+ -> ?; D-threonine + NAD+ -> (2R)-2-amino-3-oxobutanoate + NADH + H+ (lowest activity); ethanol + NAD+ -> acetaldehyde + NADH + H+ (high activity); glycerol + NAD+ -> ?; isopropanol + NAD+ -> isopropylaldehyde + NADH + H+; L-serine + NAD+ -> 3-oxo-L-alanine + NADH + H+; L-threonine + NAD+ -> (2S)-2-amino-3-oxobutanoate + NADH + H+ (high activity); lactic acid + NAD+ -> ? (low activity); methanol + NAD+ -> formaldehyde + NADH + H+ (low activity); n-butanol + NAD+ -> butanal + NADH + H+ (highest activity)
Cofactors: NAD+ (the enzyme exhibits an apparent preference for NAD+ over NADP+)
Metals and ions: Iron (the protein contains 0.424 mol of Fe per mol); Zn2+ (the protein contains 0.914 mol of Zn2+ per mol)
KM: 0.00802 mM for n-butanol (at pH 8.8 and 37°C); 0.01129 mM for L-threonine (at pH 8.8 and 37°C); 0.2225 mM for ethanol (at pH 8.8 and 37°C)
Subunits: x * 40000, SDS-PAGE
Molecular weight: 40000 Da (x * 40000, SDS-PAGE)
pH optimum: 9.8
Temperature optimum: 39 °C
pI: 5.4 (isoelectric focusing)
Cloning: expressed in Escherichia coli BL21(DE3) cells
Purification: Ni-NTA agarose column chromatography
Names used: L-threonine dehydrogenase; orf382

He, C.; Huang, X.; Liu, Y.; Li, F.; Yang, Y.; Tao, H.; Han, C.; Zhao, C.; Xiao, Y.; Shi, Y. Structural insights on mouse L-threonine dehydrogenase: A regulatory role of Arg180 in catalysis (2015), J. Struct. Biol., 192, 510-518.
Organisms: Mus musculus
Protein: Tdh (Q8K3F7)
Natural substrates and products: L-threonine + NAD+ -> (2S)-2-amino-3-oxobutanoate + NADH + H+
Cofactors: NAD+
KM: 1.67 mM for NAD+ (wild type enzyme, at pH 7.5 and 37°C); 2.06 mM for NAD+ (mutant enzyme R180K, at pH 7.5 and 37°C); 72.4 mM for L-threonine (wild type enzyme, at pH 7.5 and 37°C); 151.9 mM for L-threonine (mutant enzyme M333E, at pH 7.5 and 37°C)
kcat: 46.7 s-1 for L-threonine (mutant enzyme M333E, at pH 7.5 and 37°C); 47.3 s-1 for L-threonine (wild type enzyme, at pH 7.5 and 37°C)
kcat/KM: 0.003 mM-1 s-1 for L-threonine (mutant enzyme R180K, at pH 7.5 and 37°C); 0.004 mM-1 s-1 for L-threonine (mutant enzyme S133A, at pH 7.5 and 37°C); 0.004 mM-1 s-1 for L-threonine (mutant enzyme T237A, at pH 7.5 and 37°C); 0.006 mM-1 s-1 for L-threonine (mutant enzyme M333A, at pH 7.5 and 37°C); 0.3 mM-1 s-1 for L-threonine (mutant enzyme M333E, at pH 7.5 and 37°C); 0.7 mM-1 s-1 for L-threonine (wild type enzyme, at pH 7.5 and 37°C)
Localisation: mitochondrion
Variants: M333A (inactive); M333E (the mutation affects the substrate's affinity for the enzyme); R180K (the mutation has little effect on NAD+ binding affinity, whereas affects the substrate's affinity for the enzyme); S133A (inactive); T237A (inactive)
Crystal structure: apo form, in complex with NAD+ and glycerol, or with only NAD+, sitting drop vapor diffusion method, using 0.1 M HEPES (pH 7.0), 10% (w/v) PEG 4000, 10% (v/v) 2-propanol, or 0.2 M NaCl, 0.1 M HEPES (pH 7.5), 25% (w/v) PEG3350
Cloning: expressed in Escherichia coli BL21(DE3) cells
Purification: Ni-chelating column chromatography and Superdex 200 gel filtration
Names used: L-threonine dehydrogenase; TDH